Ortholog: glioma pathogenesis-related protein 1
KEGG ortholog K24834
Symbol: GLIPR1

## Functional classification
KEGG Orthology (KO) > Brite Hierarchies > Protein families: signaling and cellular processes > Domain-containing proteins not elsewhere classified
Domain-containing proteins not elsewhere classified > Other domain-containing proteins > CAP domain-containing proteins

## Genes in model organisms
Homo sapiens (human): GLIPR1, GLIPR1L2, GLIPR1L1
Mus musculus (house mouse): Glipr1l3, Glipr1l2, Glipr1l1, Glipr1
Rattus norvegicus (rat): Glipr1, Glipr1l2, Glipr1l1
Danio rerio (zebrafish): glipr1a, glipr1b

## References
Murphy EV et al. The human glioma pathogenesis-related protein is structurally related to plant pathogenesis-related proteins and its gene is expressed specifically in brain tumors. Gene 159:131-5 (1995) PMID:7607567
Ren C et al. Identification and characterization of RTVP1/GLIPR1-like genes, a novel p53 target gene cluster. Genomics 88:163-72 (2006) doi:10.1016/j.ygeno.2006.03.021
